Organism: Homo sapiens

Components:
the complex Casein kinase II complex, CSNK2A1-CNSK2A2 variant (CPX-2437)
PCGF3 (Polycomb group RING finger protein 3, UniProt Q3KNV8)
YAF2 (YY1-associated factor 2, UniProt Q8IY57)
AUTS2 (Autism susceptibility gene 2 protein, UniProt Q8WXX7)
RNF2 (E3 ubiquitin-protein ligase RING2, UniProt Q99496)

All protein subunits: AUTS2, CSNK2A1, CSNK2A2, CSNK2B, PCGF3, RNF2, YAF2
EC: 2.7.11.1
Rhea reactions: RHEA:17989, RHEA:46608
Evidence: biological system reconstruction evidence based on inference from background scientific knowledge used in manual assertion (ECO:0005547)
References: PMID 22325352, PMID 25519132, PMID 35431798, PMID 33202645

Complex: Non-canonical polycomb repressive complex 1.3, RING2-YAF2-CKIIA1-A2 variant
Complex Portal accession: CPX-2297
Also called: ncPRC1.4 complex; Non-canonical PRC1 complex

Acts as a transcriptional activator. Lacks ubiquitin ligase activity due to the inhibitory phosphorylation of RNF2 at serine 168 by casein kinase 2. The neuronal transcription factor AUTS2, recruits the EP300 transcriptional co-activator to promote gene activation.

Properties: The RNF2 and PCGF component associate through extensive contacts between partially hydrophilic surfaces of their RING fingers, forming a heterodimeric RING ubiquitin ligase.

Gene Ontology: chromatin (GO:0000785); heterochromatin formation (GO:0031507); PRC1 complex (GO:0035102); positive regulation of DNA-templated transcription (GO:0045893)